Organism: Mus musculus

Receptors in cell-cell communication lists:
Bdkrb2 (B2 bradykinin receptor): listed by Baccin 2020, Cain 2020, ConnectomeDB2025, LIANA mouse consensus, OmniPath ligrecextra, Skelly 2018; inferred from the human pair; secreted ligand; curators' verdict: not expressed; PMID 10748135, 17077303
Agtr2 (Type-2 angiotensin II receptor): listed by Baccin 2020, Cain 2020, LIANA mouse consensus, OmniPath ligrecextra, Skelly 2018; secreted ligand; curators' verdict: not expressed; PMID 11459796

Ligand: Ace
Protein name: Angiotensin-converting enzyme